Ortholog: akirin-1
KEGG ortholog K28473
Symbol: AKIRIN1

## Genes in model organisms
Homo sapiens (human): AKIRIN1
